Reaction: UDP + acetaminophen O-beta-D-glucosiduronic acid = UDP-alpha-D-glucuronate + 4-acetamidophenol
Mass and charge balanced.
Compounds:
- UDP (MNXM1102128; chebi:58223), C9H11N2O12P2, charge -3, SMILES O=C1C=CN([C@@H]2O[C@H](COP(=O)([O-])OP(=O)([O-])[O-])[C@@H](O)[C@H]2O)C(=O)N1
- acetaminophen O-beta-D-glucosiduronic acid (MNXM490961; chebi:32636), C14H17NO8, charge 0, SMILES CC(=O)NC1=CC=C(O[C@@H]2O[C@H](C(=O)O)[C@@H](O)[C@H](O)[C@H]2O)C=C1
- UDP-alpha-D-glucuronate (MNXM1104890; chebi:58052), C15H19N2O18P2, charge -3, SMILES O=C1C=CN([C@@H]2O[C@H](COP(=O)([O-])OP(=O)([O-])O[C@H]3O[C@H](C(=O)[O-])[C@@H](O)[C@H](O)[C@H]3O)[C@@H](O)[C@H]2O)C(=O)N1
- 4-acetamidophenol (MNXM1944; chebi:46195), C8H9NO2, charge 0, SMILES CC(=O)NC1=CC=C(O)C=C1

The same reaction in each source database:
- BiGG: H+ + UDP C9H11N2O12P2 + Acetaminophen glucuronide = UDP-D-glucuronate + Acetaminophen/paracetamol
- VMH: UDP-D-glucuronate + acetaminophen/ paracetamol => h + UDP + Acetaminophen glucuronide

Names: Glucuronidation of acetaminophen in hepatocytes

Source identifiers: BiGG ACMPGLUChr, VMH ACMPGLUChr
MetaNetX MNXR154216
